Pathway figure: Interleukin 15 in Cell-Based Cancer Immunotherapy
Paper: Interleukin 15 in Cell-Based Cancer Immunotherapy. Yang Zhou, et al. Int J Mol Sci. 2022 Jul;23(13):7311. PMC9266896, F2
Text mining of the figure suggests these Mus musculus genes: ras, Bc1, Myc

Caption: Mechanism of IL-15 Armored CAR T Cells. IL-15-armored CAR T cells mechanism of action. The engineered cells with the CAR and IL-15 transgene secrete soluble IL-15 (sIL-15), which either gets recognized directly by the endogenous IL-15 receptor or captured by neighboring Antigen Presenting Cells (APCs). After receiving the IL-15 signal, downstream signaling pathways include the PI3K/AKT signaling pathway, Ras/Raf MAPK signaling pathway, and JAK/STAT signaling pathway. These three pathways together control various gene expressions: upregulating Bcl-2, Bcl-Xl, Mcl-1 (anti-apoptotic), downregulating Bim, Puma (pro-apoptotic), upregulating c-Myc, c-Fos, c-Jun (proliferation), NF-κB (pro-inflammatory) and inducing the release of TNF-α, IFN-γ (cytotoxicity). On the left is a diagram representation of tumor recognition through CAR. CAR constructs include CD19-CAR, IL13Rα-CAR, Fn14-CAR, CD123-CAR, GPC3-CAR, GD2-CAR, and CD5-CAR et al.
